Ortholog: fructoselysine-6-phosphate deglycase
KEGG ortholog K19510
Symbol: gfrF

Functional classification:
- KEGG Orthology (KO) > Not Included in Pathway or Brite > Unclassified: metabolism > Carbohydrate metabolism

Cross-references:
- COG: COG2222

References:
- Miller KA et al. A Mannose Family Phosphotransferase System Permease and Associated Enzymes Are Required for Utilization of Fructoselysine and Glucoselysine in Salmonella enterica Serovar Typhimurium. J Bacteriol 197:2831-9 (2015) PMID:26100043
- Wiame E et al. Identification of glucoselysine-6-phosphate deglycase, an enzyme involved in the metabolism of the fructation product glucoselysine. Biochem J 392:263-9 (2005) PMID:16153181
